Proteasome
Organism: Homo sapiens
Source: UniProt keyword, keyword

Members (53):
ADRM1, ECPAS, PAAF1, PSMA1, PSMA2, PSMA3, PSMA4, PSMA5, PSMA6, PSMA7, PSMA8, PSMB1, PSMB10, PSMB11, PSMB2, PSMB3, PSMB4, PSMB5, PSMB6, PSMB7, PSMB8, PSMB9, PSMC1, PSMC2, PSMC3, PSMC4, PSMC5, PSMC6, PSMD1, PSMD11, PSMD12, PSMD13, PSMD14, PSMD2, PSMD3, PSMD4, PSMD6, PSMD7, PSMD8, PSME1, PSME2, PSME3, PSME4, PSMF1, RAD23A, RAD23B, SEM1, TXNL1, UBE3A, UBE3C
UBQLN1, UCHL5, USP14